Brassinosteroid biosynthesis

ModelSEED model template for archaea, version 6. Each reaction is followed by the functional roles that bring it into a model.

Campesterol <=> Campest-4-en-3beta-ol (rxn07271; gapfilling)
NAD + Campest-4-en-3beta-ol <=> NADH + H+ + Campest-4-en-3-one (rxn07272; gapfilling)
NADPH + H+ + Campest-4-en-3-one <=> NADP + 5alpha-Campestan-3-one (rxn07273; conditional)
NADPH + O2 + H+ + 5alpha-Campestan-3-one => H2O + NADP + 22alpha-Hydroxy-5alpha-campestan-3-one (rxn07286; conditional)
NADPH + H+ + 22alpha-Hydroxy-campest-4-en-3-one <=> NADP + 22alpha-Hydroxy-5alpha-campestan-3-one (rxn07280; conditional)
NADPH + O2 + H+ + 6-Oxocampestanol => H2O + NADP + Cathasterone (rxn07274; conditional)
NADPH + O2 + H+ + Campesterol => H2O + NADP + 22alpha-Hydroxy-campesterol (rxn07278; conditional)
NADPH + O2 + H+ + Campestanol => H2O + NADP + 6-Deoxocathasterone (rxn07287; conditional)
O2 + 6-Deoxoteasterone => H2O + Teasterone (rxn07288; gapfilling)
O2 + 3-Dehydro-6-deoxoteasterone => H2O + 3-Dehydroteasterone (rxn07289; gapfilling)
O2 + 6-Deoxotyphasterol => H2O + Typhasterol (rxn07290; gapfilling)
2 H+ + 5alpha-Campestan-3-one <=> Campestanol (rxn07298; gapfilling)
NADPH + O2 + H+ + Campest-4-en-3-one => H2O + NADP + 22alpha-Hydroxy-campest-4-en-3-one (rxn07285; conditional)